Causal activity model. Organism: Mus musculus.

1. activity of Amtn [mutant phenotype: PMID 26620968]
   is causally upstream of or within amelogenesis [mutant phenotype: PMID 26620968]

2. activity of Klk4 [mutant phenotype: PMID 26620968]
   is causally upstream of or within amelogenesis [mutant phenotype: PMID 26620968]

3. activity of Amtn [mutant phenotype: PMID 26620968]
   is causally upstream of or within enamel mineralization [mutant phenotype: PMID 26620968]

4. activity of Klk4 [mutant phenotype: PMID 26620968]
   is causally upstream of or within enamel mineralization [mutant phenotype: PMID 26620968]
Other statements:
- Amtn
- Klk4
- amelogenesis
- enamel mineralization
- molecular_function

Gene products: Amtn, Klk4

Model: Amigo2, Klk4 mouse PMID:26620968